Organism: Rickettsia bellii (strain OSU 85-389)

Member: Lipoprotein signal peptidase, gene lspA (A1I_02465), UniProt A8GVJ0, EC 3.4.23.36
  Release of signal peptides from bacterial membrane prolipoproteins. Hydrolyzes -Xaa-Yaa-Zaa-|-(S,diacylglyceryl)Cys-, in which Xaa is hydrophobic (preferably Leu), and Yaa (Ala or Ser) and Zaa (Gly or Ala) have small, neutral side chains.
  Location: Cell inner membrane; Multi-pass membrane protein
  Function: This protein specifically catalyzes the removal of signal peptides from prolipoproteins.
  Evidence for the pathway: by sequence model

Pathway: lipoprotein biosynthesis (signal peptide cleavage) (protein modification) in Rickettsia bellii (strain OSU 85-389).
